PIK3C3 complex subunits
Organism: Homo sapiens
Source: HGNC, mainclass

Members (8):
- ATG14, BECN1, NRBF2, PIK3C3, PIK3R4, RUBCN, RUBCNL, UVRAG